microRNA: hsa-miR-4748
Species: Mus musculus
Database: miRTarBase
Content: experimentally tested microRNA to target interactions; genes are those of the organism named

Weak evidence from HITS-CLIP聽, PMID 24038734 (1):
Hmox1
